Organism: Homo sapiens

Regulation collected from pathway and interaction resources:
1. AR (Androgen receptor) regulates transcription of [this gene product] [HTRIdb; PMID 20610535]
2. FOXP3 (Forkhead box protein P3) regulates transcription of [this gene product] [HTRIdb; PMID 20554955]
3. hsa-miR-146b-3p targets the mRNA of [this gene product] [miRTarBase; PMID 31735554]
4. hsa-miR-21 targets the mRNA of [this gene product] [miRTarBase; PMID 31735554]
5. hsa-miR-5571-3p targets the mRNA of [this gene product] [miRTarBase; PMID 31735554]
6. hsa-miR-6503-3p targets the mRNA of [this gene product] [miRTarBase; PMID 31735554]

Intercellular roles and location: ecm, intracellular
NetPath pathways: Hedgehog

Target: KIF27
Identifier: Q86VH2
Protein name: Kinesin-like protein KIF27